Pathway: dTTP biosynthesis
Organism: Staphylococcus epidermidis (strain ATCC 12228 / FDA PCI 1200)

Class: Pyrimidine metabolism

Member: Thymidylate synthase, gene thyA (SE_1120), UniProt P0C0M5, EC 2.1.1.45
  dUMP + (6R)-5,10-methylene-5,6,7,8-tetrahydrofolate = 7,8-dihydrofolate + dTMP [RHEA:12104]
  Location: Cytoplasm
  Evidence for the pathway: by sequence model
